MNXR165066: reaction in the MetaNetX namespace

Reaction: a pseudouridine in tRNA (MNXM1089880) = tRNA uridine (MNXM96319)
Not balanced or not checked.
Compounds:
- a pseudouridine in tRNA (MNXM1089880; metacycM:tRNA-Pseudouridines), C9H10N2O12P2*2, charge -2, SMILES [*]OP(=O)([O-])OC[C@H]1O[C@@H](C2=CNC(=O)NC2=O)[C@H](O)[C@@H]1OP(=O)([O-])O[*]
- tRNA uridine (MNXM96319; keggC:C00868), C19H29N2O21P3*2, charge 0, SMILES [*][C@@H]1O[C@H](COP(=O)(O)O[C@H]2[C@@H](O)[C@H](N3C=CC(=O)NC3=O)O[C@@H]2COP(=O)(O)O[C@H]2[C@@H](O)[C@H]([*])O[C@@H]2COP(=O)(O)O)[C@@H](O)[C@H]1O
EC numbers: 5.4.99

The same reaction in each source database:
- MetaCyc RXN-20760: a uridine in tRNA => a pseudouridine in tRNA
